Relations of Homo sapiens TASL in Comparative Toxicogenomics Database, through Pathway Commons
Gene-to-gene relations here were derived automatically, often by joining two papers through a shared chemical. They need not mean that one gene acts on the other.

TASL has its state changed by CXCL8 [PMID 25435355, 28238931]; HSPA1A [PMID 25435355, 31730894].
TASL is affected by FREE Fe [PMID 20368581]; Iron [PMID 20368581]; aflatoxin B1 [PMID 27153756]; benzo[a]pyrene [PMID 22316170, 25435355]; benzo[e]pyrene [PMID 30157460]; formaldehyde [PMID 23649840]; methapyrilene [PMID 30157460]; methyl methanesulfonate [PMID 23649840]; nickel atom [PMID 25583101]; sulforaphane [PMID 26833863].